E3 ubiquitin-protein ligase KEG
KEGG ortholog K16279
Symbol: KEG
EC: 2.7.11.1, 2.3.2.27

Functional classification
* KEGG Orthology (KO) > Brite Hierarchies > Protein families: metabolism > Protein kinases
* KEGG Orthology (KO) > Brite Hierarchies > Protein families: genetic information processing > Ubiquitin system
* Enzymes > 2. Transferases > 2.3  Acyltransferases > 2.3.2  Aminoacyltransferases > 2.3.2.27  RING-type E3 ubiquitin transferase
* Enzymes > 2. Transferases > 2.7  Transferring phosphorus-containing groups > 2.7.11  Protein-serine/threonine kinases > 2.7.11.1  non-specific serine/threonine protein kinase
* Protein kinases > Serine/threonine kinases: TKL group > RIPK family [OT]
* Ubiquitin system > Ubiquitin ligases (E3) > Single Ring-finger type E3 > Other single Ring-finger type E3

Genes in model organisms
* Arabidopsis thaliana (thale cress): KEG
* Oryza sativa japonica (Japanese rice): 107278782

References
* Liu H and Stone SL. Abscisic acid increases Arabidopsis ABI5 transcription factor levels by promoting KEG E3 ligase self-ubiquitination and proteasomal degradation. Plant Cell 22:2630-41 (2010) doi:10.1105/tpc.110.076075
* Stone SL et al. KEEP ON GOING, a RING E3 ligase essential for Arabidopsis growth and development, is involved in abscisic acid signaling. Plant Cell 18:3415-28 (2006) doi:10.1105/tpc.106.046532
